probable c-type cytochrome (PA4619)

Organism: Pseudomonas aeruginosa PAO1
Location: Cytoplasmic Membrane
Specific function: electron carrier activity, heme binding, iron ion binding, oxidoreductase activity, acting on CH-OH group of donors

Gene Ontology
Component: membrane
Function: electron carrier activity; heme binding; iron ion binding; oxidoreductase activity, acting on CH-OH group of donors